Pathway figure: Hematotoxic Effect of Respiratory Exposure to PHMG-p and Its Integrated Genetic Analysis
Paper: Hematotoxic Effect of Respiratory Exposure to PHMG-p and Its Integrated Genetic Analysis. Hwa Jung Sung, et al. Toxics. 2022 Nov;10(11):694. PMC9693004, F3
Automatic matches of the figure's words to Homo sapiens gene names (unchecked): MMP2, RHO, ARHGAP4, IL6, HSP90B1, HAMP, MRPS23, ATF6, CLCC1, RB1, BHLHE40, CD36, TYK2, LACTB, IFNG, MCL1

Caption: Core signaling pathways related to hematopoiesis. Twenty weeks after intratracheal instillation of PHMG-p, molecules associated with candidate genes analyzed in the bone marrow are schematized as a hematopoietic signaling pathway. PHMG-p, polyhexamethylene guanidine phosphate.
